A drug

Properties
- Formula: C22H34O7
- Exact mass: 410.2305
- Mol weight: 410.50

Efficacy
- Antiglaucoma

Pathways of the targets
- Calcium signaling pathway (hsa04020)
- cAMP signaling pathway (hsa04024)
- Vascular smooth muscle contraction (hsa04270)
- Cholinergic synapse (hsa04725)
- GABAergic synapse (hsa04727)

Metabolism
- Enzyme: CYP3A

Class
- Cardiovascular agent
- DG01499  Adenylate cyclase activator
- Metabolizing enzyme substrate
- DG01633  CYP3A/CYP3A4 substrate

The drug described above: Colforsin (USAN/INN)
KEGG drug D03584

Classification
- Drug groups > Cardiovascular agent > DG01499  Adenylate cyclase activator > DG02877  Colforsin
- Drug groups > Metabolizing enzyme substrate > DG01633  CYP3A/CYP3A4 substrate > DG02877  Colforsin
- Target-based classification of drugs > Enzymes > Lyases (EC4) > Phosphorus-oxygen lyases > ADCY
- Drug metabolizing enzymes and transporters [br08309.html] > Drug metabolizing enzymes

Comment
- Same as: C09076
- Chemical structure group: DG02877

Cross-references
- CAS: 66575-29-9
- PubChem: 17397698
- ChEBI: 42471
- PDB-CCD: FOK[PDBj]
- LigandBox: D03584
- J-GLOBAL: J22.273I
